Adenine phosphoribosyltransferase 1 (APT1, YML022W, UniProt P49435); also called APRT 1

Organism: Saccharomyces cerevisiae S288C
EC: 2.4.2.7
Location: Cytoplasm. Nucleus
General function: Involved in adenine phosphoribosyltransferase activity
Specific function: Catalyzes a salvage reaction resulting in the formation of AMP, that is energically less costly than de novo synthesis

Pathways
Purine metabolism (ec00230)

Reactions
Phosphoribosyl pyrophosphate + Adenine => Adenosine monophosphate + Pyrophosphate

Metabolites
Adenosine monophosphate; Pyrophosphate; Phosphoribosyl pyrophosphate; Adenine

Gene Ontology
Component: intracellular part; cytoplasm; cell part
Function: transferase activity, transferring pentosyl groups; catalytic activity; transferase activity; transferase activity, transferring glycosyl groups; adenine phosphoribosyltransferase activity
Process: nucleobase, nucleoside, nucleotide and nucleic acid metabolic process; nucleobase, nucleoside and nucleotide metabolic process; cellular metabolic process; cellular aromatic compound metabolic process; nucleobase metabolic process; nucleoside metabolic process; purine base metabolic process; purine base biosynthetic process; metabolic process; purine base salvage; adenine salvage; nitrogen compound metabolic process; cellular nitrogen compound metabolic process

References
PMID 7642142, PMID 9169872, PMID 17322287, PMID 9357956, PMID 9864350, PMID 14562095, PMID 14562106, PMID 18407956, PMID 11535055